Functional roles, each with the reactions it catalyses.

UDP-glucose 4-epimerase (EC 5.1.3.2)
  rxn00214: UDP-glucose <=> UDP-galactose
  rxn00295: UDP-N-acetylglucosamine <=> UDP-N-acetyl-D-galactosamine

The SEED subsystem above is Lacto-N-Biose I and Galacto-N-Biose Metabolic Pathway.
Class: Carbohydrates